Reaction: NADH (MNXM10) + H(+) (MNXM1) + cyclohexanone (MNXM835) = cyclohexanol (MNXM3002) + NAD(+) (MNXM8)
Mass and charge balanced.
Compounds:
- NADH (MNXM10; chebi:57945), C21H27N7O14P2, charge -2, SMILES NC(=O)C1=CN([C@@H]2O[C@H](COP(=O)([O-])OP(=O)([O-])OC[C@H]3O[C@@H](N4C=NC5=C4N=CN=C5N)[C@H](O)[C@@H]3O)[C@@H](O)[C@H]2O)C=CC1
- H(+) (MNXM1; mnx:PROTON), H, charge 1, SMILES [H+]
- cyclohexanone (MNXM835; chebi:17854), C6H10O, charge 0, SMILES O=C1CCCCC1
- cyclohexanol (MNXM3002; chebi:18099), C6H12O, charge 0, SMILES OC1CCCCC1
- NAD(+) (MNXM8; chebi:57540), C21H26N7O14P2, charge -1, SMILES NC(=O)C1=CC=C[N+]([C@@H]2O[C@H](COP(=O)([O-])OP(=O)([O-])OC[C@H]3O[C@@H](N4C=NC5=C4N=CN=C5N)[C@H](O)[C@@H]3O)[C@@H](O)[C@H]2O)=C1

The same reaction in each source database:
- KEGG: Cyclohexanone + NADH + H+ <=> Cyclohexanol + NAD+
- MetaCyc: cyclohexanol + NAD+ => cyclohexanone + NADH + H+
- Rhea: cyclohexanol + NAD(+) = cyclohexanone + NADH + H(+)
- SABIO-RK: NAD+ + Cyclohexanol = NADH + H+ + Cyclohexanone
- ModelSEED: NADH + H+ + Cyclohexanone = NAD + Hexalin

Names: cyclohexanol:NAD+ oxidoreductase; R02229; cyclohexanol dehydrogenase; alcohol dehydrogenase; cyclopentanol dehydrogenase; carbonyl reductase (NADPH); aryl-alcohol dehydrogenase
EC numbers: 1.1.1.1 (alcohol dehydrogenase); 1.1.1.163 (cyclopentanol dehydrogenase); 1.1.1.184 (carbonyl reductase (NADPH)); 1.1.1.245 (cyclohexanol dehydrogenase); 1.1.1.90 (aryl-alcohol dehydrogenase)
Source identifiers: KEGG R02229, MetaCyc CYCLOHEXANOL-DEHYDROGENASE-RXN, Rhea 10044, SABIO-RK 8784, ModelSEED rxn01597
MetaNetX MNXR107392
